Regulator: PRRX1 (paired related homeobox 1)
Species: Homo sapiens
Database: CollecTRI2
Regulator class: DNA-binding transcription factor
Content: signed links from curated resources and from text mining of abstracts (ExTRI2); counts in brackets are statements of an increase or a decrease

Activated targets (56):
- ACVR1 (activin A receptor type 1): ExTRI2; PMID 30854720
- HAVCR2 (hepatitis A virus cellular receptor 2): ExTRI2; PMID 36968142
- ADAMTS9 (ADAM metallopeptidase with thrombospondin type 1 motif 9): ExTRI2; PMID 24753090
- PALLD (palladin, cytoskeletal associated protein): ExTRI2; PMID 17322171
- TGFB1 (transforming growth factor beta 1): ExTRI2; PMID 34131109
- CASP9 (caspase 9): ExTRI2; PMID 28337269
- COL6A3 (collagen type VI alpha 3 chain): ExTRI2 (4 up, 0 down); PMID 33214660
- SOX9 (SRY-box transcription factor 9): ExTRI2, NTNU Curated (2 up, 0 down); PMID 23355395, 18644788
- YWHAZ (tyrosine 3-monooxygenase/tryptophan 5-monooxygenase activation protein zeta): ExTRI2; PMID 33201331
- LPP (LIM domain containing preferred translocation partner in lipoma): ExTRI2; PMID 17322171
- TP53 (tumor protein p53): ExTRI2; PMID 28677793
- MYC (MYC proto-oncogene, bHLH transcription factor): ExTRI2; PMID 32820613, 25428393
- FOS (Fos proto-oncogene, AP-1 transcription factor subunit): ExTRI2 (2 up, 2 down); PMID 16651408, 9174170, 9334314, 9343429
- COL2A1 (collagen type II alpha 1 chain): ExTRI2; PMID 20181744
- LRP5 (LDL receptor related protein 5): ExTRI2; PMID 34796178
- DMP1 (dentin matrix acidic phosphoprotein 1): ExTRI2; PMID 29775615
- CCL2 (C-C motif chemokine ligand 2): ExTRI2 (3 up, 0 down); PMID 37902166, 31213838
- ACTA2 (actin alpha 2, smooth muscle): ExTRI2; PMID 15016729
- CKM (creatine kinase, M-type): ExTRI2, TFactS; PMID 1360403
- MAPK1 (mitogen-activated protein kinase 1): ExTRI2; PMID 28486630
- VIM (vimentin): ExTRI2 (3 up, 0 down); PMID 25428393, 28469771, 33525953, 32945446, 32368097
- WDPCP (WD repeat containing planar cell polarity effector): ExTRI2; PMID 34225660
- ABCB1 (ATP binding cassette subfamily B member 1): ExTRI2; PMID 32945446
- IL6 (interleukin 6): ExTRI2; PMID 34967278
- PRG4 (proteoglycan 4): ExTRI2; PMID 35704103
- ISL1 (ISL LIM homeobox 1): ExTRI2; PMID 35377386
- TNC (tenascin C): ExTRI2, NTNU Curated (11 up, 0 down); PMID 11463719, 12741393, 15117820, 30069061, 16782755
- DRD2 (dopamine receptor D2): ExTRI2 (2 up, 0 down); PMID 28486630
- FGF21 (fibroblast growth factor 21): ExTRI2; PMID 28782836
- IFNG (interferon gamma): ExTRI2; PMID 28257578
- IFT172 (intraflagellar transport 172): ExTRI2; PMID 19521792
- CCND1 (cyclin D1): ExTRI2 (2 up, 0 down); PMID 32820613, 32368097
- TNF (tumor necrosis factor): ExTRI2; PMID 34967278
- COL11A1 (collagen type XI alpha 1 chain): ExTRI2; PMID 33970764
- EBF2 (EBF transcription factor 2): ExTRI2; PMID 35137272
- CASP3 (caspase 3): ExTRI2; PMID 28337269
- FOXO1 (forkhead box O1): ExTRI2; PMID 23615915
- POSTN (periostin): ExTRI2; PMID 34739146
- NLRP3 (NLR family pyrin domain containing 3): ExTRI2; PMID 36778113
- IL1B (interleukin 1 beta): ExTRI2; PMID 34967278
- CDH2 (cadherin 2): ExTRI2 (2 up, 0 down); PMID 28469771, 25428393, 32945446, 32368097
- ABCC1 (ATP binding cassette subfamily C member 1 (ABCC1 blood group)): ExTRI2 (2 up, 0 down); PMID 36119823
- TGFB3 (transforming growth factor beta 3): ExTRI2, CytReg (3 up, 0 down); PMID 18296734, 23250756
- MMP13 (matrix metallopeptidase 13): ExTRI2 (3 up, 0 down); PMID 34967278
- IFNB1 (interferon beta 1): ExTRI2; PMID 28257578
- TNFRSF11B (TNF receptor superfamily member 11b): ExTRI2; PMID 26947973
- APAF1 (apoptotic peptidase activating factor 1): ExTRI2; PMID 28337269
- CYCS (cytochrome c, somatic): ExTRI2; PMID 28337269
- AKT1 (AKT serine/threonine kinase 1): ExTRI2; PMID 28486630
- PTGS2 (prostaglandin-endoperoxide synthase 2): ExTRI2; PMID 24988184
- SHH (sonic hedgehog signaling molecule): ExTRI2; PMID 11532916
- SOX2 (SRY-box transcription factor 2): ExTRI2; PMID 34131109
- TGFB2 (transforming growth factor beta 2): ExTRI2, CytReg (2 up, 0 down); PMID 18296734, 23250756
- CXCL3 (C-X-C motif chemokine ligand 3): ExTRI2; PMID 37902166
- VEGFA (vascular endothelial growth factor A): ExTRI2, NTNU Curated (4 up, 1 down); PMID 23185615, 34131109, 30040873
- TCF4 (transcription factor 4): ExTRI2; PMID 27665494

Repressed targets (33):
- BECN1 (beclin 1): ExTRI2 (1 up, 1 down); PMID 36092834, 35032368
- BGLAP (bone gamma-carboxyglutamate protein): ExTRI2 (0 up, 2 down); PMID 8749718, 9817598, 30032718
- BMP4 (bone morphogenetic protein 4): ExTRI2; PMID 15581864
- CDH1 (cadherin 1): ExTRI2 (0 up, 4 down); PMID 33587761, 25428393, 28469771, 29424489
- CDKN1A (cyclin dependent kinase inhibitor 1A): ExTRI2; PMID 22577874
- CLDN1 (claudin 1): ExTRI2; PMID 34967278
- COL1A1 (collagen type I alpha 1 chain): ExTRI2 (1 up, 1 down); PMID 30032718, 24513582
- CTNNB1 (catenin beta 1): ExTRI2 (1 up, 1 down); PMID 33587761
- CXCL12 (C-X-C motif chemokine ligand 12): ExTRI2 (0 up, 3 down); PMID 27714847, 30040873, 32154948
- CXCR4 (C-X-C motif chemokine receptor 4): ExTRI2; PMID 31752959
- EREG (epiregulin): ExTRI2; PMID 31938377
- ERRFI1 (ERBB receptor feedback inhibitor 1): ExTRI2; PMID 23705804
- IHH (Indian hedgehog signaling molecule): ExTRI2 (1 up, 1 down); PMID 37162896, 29282851
- KLF4 (KLF transcription factor 4): ExTRI2; PMID 30038266
- LGALS1 (galectin 1): ExTRI2; PMID 38105757
- MAP1LC3A (microtubule associated protein 1 light chain 3 alpha): ExTRI2 (1 up, 1 down); PMID 36092834, 35032368
- OCLN (occludin): ExTRI2; PMID 34967278
- PITX2 (paired like homeodomain 2): ExTRI2; PMID 33587761
- PPARG (peroxisome proliferator activated receptor gamma): ExTRI2 (0 up, 2 down); PMID 24439387, 31657086
- PPM1A (protein phosphatase, Mg2+/Mn2+ dependent 1A): ExTRI2; PMID 37261432
- PTEN (phosphatase and tensin homolog): ExTRI2; PMID 32945446
- PTH1R (parathyroid hormone 1 receptor): ExTRI2; PMID 24821091
- RECQL4 (RecQ like helicase 4): ExTRI2; PMID 25556649
- ROR2 (ROR family WNT receptor 2): ExTRI2; PMID 32216811
- RUNX2 (RUNX family transcription factor 2): ExTRI2; PMID 30032718
- SHOX2 (SHOX homeobox 2): ExTRI2 (1 up, 1 down); PMID 35377386, 23038774
- SNAI1 (snail family transcriptional repressor 1): ExTRI2; PMID 31712603
- SNAI2 (snail family transcriptional repressor 2): ExTRI2 (1 up, 1 down); PMID 33587761
- SOST (sclerostin): ExTRI2; PMID 29750826
- SP7 (Sp7 transcription factor): ExTRI2, GOA, NTNU Curated (0 up, 5 down); PMID 20683885, 26657773
- TGFBR2 (transforming growth factor beta receptor 2): ExTRI2 (1 up, 1 down); PMID 17822689, 37261432
- TJP1 (tight junction protein 1): ExTRI2; PMID 34967278
- VCAN (versican): ExTRI2; PMID 20404343

Targets with no sign in the literature, given a positive sign by the database's default rules (4):
- MMP9 (matrix metallopeptidase 9): ExTRI2; PMID 28737764
- FOXM1 (forkhead box M1): ExTRI2; PMID 30705403
- MMP2 (matrix metallopeptidase 2): ExTRI2; PMID 28737764
- ACACA (acetyl-CoA carboxylase alpha): ExTRI2; PMID 35032368
